Complex: WAVE1 complex
Species: Bos taurus
Database: CORUM
Description: The WAVE1 complex elutes in size-exclusion chromatography with a Mr of 500K. Since BRK1 from bovine was not available in the UniProt database at the time of annotation, the orthologous protein from humo sapiens was used.
Synonyms: ABI2-BRK1-CYFIP1-NCKAP1-WASF1 complex
Functions: actin nucleation
Cell line: bovine brain extracts
Purification: cosedimentation through density gradients; coimmunoprecipitation
Reference: PMID 12181570

Subunits (5):
- ABI2 (abl interactor 2): ABI2 protein
- BRK1 (BRICK1 subunit of SCAR/WAVE actin nucleating complex): BRICK1, SCAR/WAVE actin nucleating complex subunit
- CYFIP1 (cytoplasmic FMR1 interacting protein 1): Cytoplasmic FMR1-interacting protein 1
- NCKAP1 (NCK associated protein 1): NCK associated protein 1
- WASF1 (WASP family member 1): Wiskott-Aldrich syndrome protein family member 1
